Importin-4 (gene IPO4, UniProt Q8TEX9, HMDBP08465, locus 14q12); also called Imp4, Imp4b, Importin-4b, Ran-binding protein 4, RanBP4

Organism: Homo sapiens
Location: Nucleus; Cytoplasm
General function: Involved in binding
Specific function: Functions in nuclear protein import as nuclear transport receptor. Serves as receptor for nuclear localization signals (NLS) in cargo substrates. Is thought to mediate docking of the importin/substrate complex to the nuclear pore complex (NPC) through binding to nucleoporin and the complex is subsequently translocated through the pore by an energy requiring, Ran- dependent mechanism. At the nucleoplasmic side of the NPC, Ran binds to the importin, the importin/substrate complex dissociates and importin is re-exported from the nucleus to the cytoplasm where GTP hydrolysis releases Ran. The directionality of nuclear import is thought to be conferred by an asymmetric distribution of the GTP- and GDP-bound forms of Ran between the cytoplasm and nucleus. Mediates the nuclear import of RPS3A. In vitro, mediates the nuclear import of human cytomegalovirus UL84 by recognizing a non-classical NLS
Domains: HEAT (PF02985), IBN_N (PF03810)

Associated metabolites:
Guanosine triphosphate

Gene Ontology:
Function: binding; transporter activity; substrate-specific transporter activity; protein transporter activity
Process: establishment of localization; transport; protein transport; intracellular protein transport

References:
PMID 14702039, PMID 15489334, PMID 19413330, PMID 16964243, PMID 12610148, PMID 11823430